# protein amnionless
KEGG ortholog K18259
Symbol: AMN

Pathways:
- Vitamin digestion and absorption (map04977)

Diseases:
- Vitamin B12 deficiency anaemia (H01277)

Functional classification:
- KEGG Orthology (KO) > Brite Hierarchies > Protein families: signaling and cellular processes > Exosome
- Exosome > Exosomal proteins > Exosomal proteins of other body fluids (saliva and urine)

Genes in model organisms:
- Homo sapiens (human): AMN
- Mus musculus (house mouse): Amn
- Drosophila melanogaster (fruit fly): Amnionless
- Rattus norvegicus (rat): Amn
- Danio rerio (zebrafish): amn

References:
- Fyfe JC et al. The functional cobalamin (vitamin B12)-intrinsic factor receptor is a novel complex of cubilin and amnionless. Blood 103:1573-9 (2004) doi:10.1182/blood-2003-08-2852
